AHC2 (SGD:S000000678)
GO-CAM causal activity model. Organism: Saccharomyces cerevisiae S288C.

Annotated activities:
- AHC2 acts in positive regulation of transcription by RNA polymerase II [direct assay: PMID 16464826]
Other statements:
- AHC2 (located in cytoplasm) [high throughput direct assay: PMID 14562095]
- AHC2 (located in nucleus) [high throughput direct assay: PMID 14562095]
- AHC2 (part of ADA complex) [physical interaction: PMID 21734642]